4 hydroxyphenylacetate catabolism in Shigella flexneri 5 str. 8401
Subsystem of iSFV_1184, a genome-scale metabolic model of Shigella flexneri 5 str. 8401. It holds 7 reactions and 6 genes.

reaction | equation | compartment | EC | gene rule | PMID
4 hydroxyphenylacetate 3 monooxygenase nadh | 4-Hydroxyphenylacetate + H+ + Nicotinamide adenine dinucleotide - reduced + O2 → 3-4-Dihydroxyphenylacetate + H2O + Nicotinamide adenine dinucleotide | cytosol | 1.14.14.9 | hpaC [SFV_4374] | -
3 4 dihydroxyphenylacetate 2 3 dioxygenase | 3-4-Dihydroxyphenylacetate + O2 → 2-Hydroxy-5-carboxymethylmuconate-Semialdehyde + H+ | cytosol | 1.13.11.15 | hpaD [SFV_4382] | -
4 carboxy 2 hydroxymuconate 6 semialdehyde dehydrogenase | 2-Hydroxy-5-carboxymethylmuconate-Semialdehyde + H2O + Nicotinamide adenine dinucleotide → 5-Carboxymethyl-2-hydroxymuconate + 2 H+ + Nicotinamide adenine dinucleotide - reduced | cytosol | 1.1.1.312, 1.2.1.60 | hpaE [SFV_4383] | -
5 carboxymethyl 2 hydroxymuconate delta isomerase | 5-Carboxymethyl-2-hydroxymuconate → 5-Carboxy-2-oxohept-3-enedioate | cytosol | 5.3.3.10 | hpaF [SFV_4381] | -
5 carboxy 2 oxohept 3 enedioate decarboxylation | 5-Carboxy-2-oxohept-3-enedioate + H+ → 2-Hydroxyhepta-2-4-dienedioate + CO2 | cytosol | - | hpaG [SFV_4384] | -
2hh24dd hydratase | 2-Hydroxyhepta-2-4-dienedioate + H2O → 4-Hydroxy-2-ketopimelate | cytosol | - | hpaH [SFV_4380] | -
FAD reductase | Flavin adenine dinucleotide oxidized + H+ + Nicotinamide adenine dinucleotide - reduced → Flavin adenine dinucleotide reduced + Nicotinamide adenine dinucleotide | cytosol | 1.5.1.37, 1.5.1.36, 1.5.1.45 | hpaC [SFV_4374] | -

Genes: hpaE, hpaD, hpaG, hpaC, hpaF, hpaH